cytosterone
Homo sapiens, Comparative Toxicogenomics Database, MeSH C100330

Cytosterone results in decreased activity of protein:
- HMGCR (PMID 7751816)
